Organism: Homo sapiens

Complexes listed under this subunit:
- [this subunit] x2 [PDB; PDB:8kgi]

Subunit: SLCO2A1